prochaetoglobosin IV (cpd34950) in ModelSEED biochemistry

formula C32H38N2O3, charge 0, mass 498.664; SMILES C/C1=C\[C@@H](C)C/C=C/[C@H]2[C@@H]3O[C@]3(C)[C@@H](C)[C@H]3[C@H](Cc4c[nH]c5ccccc45)NC(=O)[C@@]32C(=O)/C=C/CC1; InChIKey WDTVRLZSWNFOOH-CTQYYNJESA-N

MetaCyc CPD-17431

Formed in:
- O2 + Reduced flavin + prochaetoglobosin I <=> H2O + H+ + Flavin + prochaetoglobosin IV (rxn41193)
Consumed in:
- 2 O2 + 2 Reduced flavin + prochaetoglobosin IV <=> 2 H2O + 2 H+ + 2 Flavin + 20-dihydro-chaetoglobosin A (rxn43434)